Automatic matches of the figure's words to Homo sapiens gene names (unchecked): PINK1, PICALM, SIGMAR1

Caption: Schematic presentation of various common neuronal biochemical pathways perturbed or compromised in multiple neurodegenerative diseases, such as AD, PD, and ALS. The key points in the pathway and the selected disease-associated proteins are demonstrated in this picture. 1. Protein Quality Control (PQC) proteostasis network: molecular chaperones, including heat shock proteins (Hsp90, Hsp70, and Hsp40), regulate protein folding and maturation. Ubiquitin-proteosome system (UPS) is a crucial protein degradation pathway and is important for PQC and homeostasis. Any defect in the PQC leads to neurodegeneration (AD, PD, ALS). Decline of proteostasis is the hallmark of ageing and it decreases with age, leading to the accumulation of toxic and non-functional aggregates. 2. Autophagy-Lysosome Pathway (a,b,c,d,e.): Perturbations throughout the pathway, from initiation of autophagosome formation to degradation in the autolysosomes, have been suggested to be involved in neurodegenerative diseases like AD, PD, and ALS and further, could build an accumulation of pathogenic and toxic protein aggregates and defective mitochondria. a. Autophagy initiation defects due to decreased expression of protein Beclin1 in case of AD. b. Loss of sequestration into autophagosomes due to mutations in the gene-encoding p62/optineurin in the case of ALS, and mitophagy defects due to mutations in the gene-encoding protein PINK1/Parkin in the case of PD c. Defects in the maturation of autophagosome are due to decreasing expression of PICLAM protein in the case of AD, whereas mutation in SIGMAR1 gene in the case of ALS. c. Defects in vesicle trafficking (lysosome to membrane) are due to the mutations in the gene-encoding protein dynactin/profilin in case of ALS. 3. Dysregulation of mitochondrial quality control (MQC): including a (mitochondrial damage), b (mitochondrial fusion and fission dynamics), c (selective autophagy of mitochondria called mitophagy) results in decreased ATP production and dysfunctional proteostasis network. 4. Axonal transport defects in AD, PD, and ALS and underlying mechanisms: Defective axonal transport is due to perturbed anterograde and retrograde transport mechanisms involving mitochondrial kinesin and endosomal transport protein dynein. Further, disrupted neurofilament (NF) in forms of phosphorylated NF in the case of AD, PD, and ALS and microtubules (including α-Tubulin and β-Tubulin) are involved in the impairment of transport across neurons. 5. Protein Seeding and Propagation: Dysfunction of Intracellular propagation and seeding of toxic protein aggregates involved in the disease progression in case of AD, PD, and ALS. Created with BioRender.com.
Paper: Biochemical and Molecular Pathways in Neurodegenerative Diseases: An Integrated View. Nitesh Sanghai, et al. Cells. 2023 Sep;12(18):2318. PMC10527779, F3
Pathway figure: Biochemical and Molecular Pathways in Neurodegenerative Diseases: An Integrated View
